sodium arsenite
Cavia, Comparative Toxicogenomics Database, MeSH C017947

Sodium arsenite results in increased activity of protein:
- CASP3 (PMID 18163546)
- NQO1 (PMID 8431965)

Sodium arsenite results in decreased expression of protein:
- ACHE (PMID 23376091)

Sodium arsenite results in increased expression of mRNA:
- BAX (PMID 18163546)

Sodium arsenite results in decreased expression of mRNA:
- BCL2 (PMID 18163546)

Sodium arsenite results in increased expression of protein:
- MAOA (PMID 23376091)

Interactions in context:
- 2,3-dimercaptosuccinic acid monocyclohexyl ester inhibits the reaction [sodium arsenite results in decreased expression of ACHE protein] (PMID 23376091)
- monoisoamyl-2,3-dimercaptosuccinate inhibits the reaction [sodium arsenite results in decreased expression of ACHE protein] (PMID 23376091)
- monoisoamyl-2,3-dimercaptosuccinate promotes the reaction [Succimer inhibits the reaction [sodium arsenite results in decreased expression of ACHE protein]] (PMID 23376091)
- Succimer inhibits the reaction [sodium arsenite results in decreased expression of ACHE protein] (PMID 23376091)
- Succimer promotes the reaction [monoisoamyl-2,3-dimercaptosuccinate inhibits the reaction [sodium arsenite results in decreased expression of ACHE protein]] (PMID 23376091)
- 2,3-dimercaptosuccinic acid monocyclohexyl ester inhibits the reaction [sodium arsenite results in increased expression of BAX mRNA] (PMID 18163546, 23376091)
- monoisoamyl-2,3-dimercaptosuccinate inhibits the reaction [sodium arsenite results in increased expression of BAX mRNA] (PMID 18163546, 23376091)
- [Succimer co-treated with Succimer analog] inhibits the reaction [sodium arsenite results in increased expression of BAX mRNA] (PMID 18163546)
- Succimer promotes the reaction [2,3-dimercaptosuccinic acid monocyclohexyl ester inhibits the reaction [sodium arsenite results in increased expression of BAX mRNA]] (PMID 18163546, 23376091)
- Succimer promotes the reaction [monoisoamyl-2,3-dimercaptosuccinate inhibits the reaction [sodium arsenite results in increased expression of BAX mRNA]] (PMID 18163546, 23376091)
- [2,3-dimercaptosuccinic acid monocyclohexyl ester co-treated with Succimer] inhibits the reaction [sodium arsenite results in decreased expression of BCL2 mRNA] (PMID 18163546)
- 2,3-dimercaptosuccinic acid monocyclohexyl ester inhibits the reaction [sodium arsenite results in decreased expression of BCL2 mRNA] (PMID 18163546, 23376091)
- [monoisoamyl-2,3-dimercaptosuccinate co-treated with Succimer] inhibits the reaction [sodium arsenite results in decreased expression of BCL2 mRNA] (PMID 18163546)
- monoisoamyl-2,3-dimercaptosuccinate inhibits the reaction [sodium arsenite results in decreased expression of BCL2 mRNA] (PMID 18163546, 23376091)
- [Succimer analog co-treated with Succimer] inhibits the reaction [sodium arsenite results in decreased expression of BCL2 mRNA] (PMID 18163546)
- Succimer analog inhibits the reaction [sodium arsenite results in decreased expression of BCL2 mRNA] (PMID 18163546)
- Succimer inhibits the reaction [sodium arsenite results in decreased expression of BCL2 mRNA] (PMID 18163546)
- Succimer promotes the reaction [2,3-dimercaptosuccinic acid monocyclohexyl ester inhibits the reaction [sodium arsenite results in decreased expression of BCL2 mRNA]] (PMID 23376091)
- Succimer promotes the reaction [monoisoamyl-2,3-dimercaptosuccinate inhibits the reaction [sodium arsenite results in decreased expression of BCL2 mRNA]] (PMID 23376091)
- 2,3-dimercaptosuccinic acid monocyclohexyl ester inhibits the reaction [sodium arsenite results in increased activity of CASP3 protein] (PMID 18163546, 23376091)
- monoisoamyl-2,3-dimercaptosuccinate inhibits the reaction [sodium arsenite results in increased activity of CASP3 protein] (PMID 18163546, 23376091)
- [Succimer co-treated with Succimer analog] inhibits the reaction [sodium arsenite results in increased activity of CASP3 protein] (PMID 18163546)
- Succimer promotes the reaction [2,3-dimercaptosuccinic acid monocyclohexyl ester inhibits the reaction [sodium arsenite results in increased activity of CASP3 protein]] (PMID 18163546, 23376091)
- Succimer promotes the reaction [monoisoamyl-2,3-dimercaptosuccinate inhibits the reaction [sodium arsenite results in increased activity of CASP3 protein]] (PMID 18163546, 23376091)
- 2,3-dimercaptosuccinic acid monocyclohexyl ester inhibits the reaction [sodium arsenite results in increased expression of MAOA protein] (PMID 23376091)
- monoisoamyl-2,3-dimercaptosuccinate inhibits the reaction [sodium arsenite results in increased expression of MAOA protein] (PMID 23376091)
- monoisoamyl-2,3-dimercaptosuccinate promotes the reaction [Succimer inhibits the reaction [sodium arsenite results in increased expression of MAOA protein]] (PMID 23376091)
- Succimer inhibits the reaction [sodium arsenite results in increased expression of MAOA protein] (PMID 23376091)
- Succimer promotes the reaction [monoisoamyl-2,3-dimercaptosuccinate inhibits the reaction [sodium arsenite results in increased expression of MAOA protein]] (PMID 23376091)
- 2,6-Dichloroindophenol affects the reaction [sodium arsenite results in increased activity of NQO1 protein] (PMID 8431965)
- Vitamin K 3 affects the reaction [sodium arsenite results in increased activity of NQO1 protein] (PMID 8431965)

Effects on cell and tissue processes:
- sodium arsenite results in increased detection of oxidative stress, in Brain (PMID 23376091)
- monoisoamyl-2,3-dimercaptosuccinate inhibits the reaction [sodium arsenite results in increased nitric oxide biosynthetic process], in Brain (PMID 23376091)
- sodium arsenite results in increased nitric oxide biosynthetic process, in Brain (PMID 23376091)
- Succimer promotes the reaction [monoisoamyl-2,3-dimercaptosuccinate inhibits the reaction [sodium arsenite results in increased nitric oxide biosynthetic process]], in Brain (PMID 23376091)
- 2,3-dimercaptosuccinic acid monocyclohexyl ester inhibits the reaction [sodium arsenite results in increased reactive oxygen species metabolic process], in Brain (PMID 23376091)
- 2,3-dimercaptosuccinic acid monocyclohexyl ester inhibits the reaction [sodium arsenite results in increased reactive oxygen species metabolic process], in Brain, Neurons, Cells, Cultured (PMID 23376091)
- 2,3-dimercaptosuccinic acid monocyclohexyl ester promotes the reaction [Succimer inhibits the reaction [sodium arsenite results in increased reactive oxygen species metabolic process]], in Brain, Neurons, Cells, Cultured (PMID 23376091)
- Egtazic Acid inhibits the reaction [[sodium arsenite results in increased reactive oxygen species metabolic process] which results in increased abundance of Calcium], in Brain, Neurons, Cells, Cultured (PMID 23376091)
- monoisoamyl-2,3-dimercaptosuccinate inhibits the reaction [sodium arsenite results in increased reactive oxygen species metabolic process], in Brain (PMID 23376091)
- monoisoamyl-2,3-dimercaptosuccinate inhibits the reaction [sodium arsenite results in increased reactive oxygen species metabolic process], in Brain, Neurons, Cells, Cultured (PMID 23376091)
- monoisoamyl-2,3-dimercaptosuccinate promotes the reaction [Succimer inhibits the reaction [sodium arsenite results in increased reactive oxygen species metabolic process]], in Brain (PMID 23376091)
- monoisoamyl-2,3-dimercaptosuccinate promotes the reaction [Succimer inhibits the reaction [sodium arsenite results in increased reactive oxygen species metabolic process]], in Brain, Neurons, Cells, Cultured (PMID 23376091)
- Nifedipine inhibits the reaction [[sodium arsenite results in increased reactive oxygen species metabolic process] which results in increased abundance of Calcium], in Brain, Neurons, Cells, Cultured (PMID 23376091)
- sodium arsenite results in increased reactive oxygen species metabolic process, in Brain (PMID 23376091)
- sodium arsenite results in increased reactive oxygen species metabolic process, in Brain, Neurons, Cells, Cultured (PMID 23376091)
- [sodium arsenite results in increased reactive oxygen species metabolic process] which results in increased abundance of Calcium, in Brain, Neurons, Cells, Cultured (PMID 23376091)
- [sodium arsenite results in increased reactive oxygen species metabolic process] which results in increased abundance of Nitric Oxide, in Brain, Neurons, Cells, Cultured (PMID 23376091)
- Succimer inhibits the reaction [sodium arsenite results in increased reactive oxygen species metabolic process], in Brain (PMID 23376091)
- Succimer inhibits the reaction [sodium arsenite results in increased reactive oxygen species metabolic process], in Brain, Neurons, Cells, Cultured (PMID 23376091)
- Succimer promotes the reaction [2,3-dimercaptosuccinic acid monocyclohexyl ester inhibits the reaction [sodium arsenite results in increased reactive oxygen species metabolic process]], in Brain, Neurons, Cells, Cultured (PMID 23376091)
- Succimer promotes the reaction [monoisoamyl-2,3-dimercaptosuccinate inhibits the reaction [sodium arsenite results in increased reactive oxygen species metabolic process]], in Brain (PMID 23376091)
- Succimer promotes the reaction [monoisoamyl-2,3-dimercaptosuccinate inhibits the reaction [sodium arsenite results in increased reactive oxygen species metabolic process]], in Brain, Neurons, Cells, Cultured (PMID 23376091)
- Verapamil inhibits the reaction [[sodium arsenite results in increased reactive oxygen species metabolic process] which results in increased abundance of Calcium], in Brain, Neurons, Cells, Cultured (PMID 23376091)
- 2,3-dimercaptosuccinic acid monocyclohexyl ester inhibits the reaction [sodium arsenite affects regulation of mitochondrial membrane potential], in Brain (PMID 23376091)
- monoisoamyl-2,3-dimercaptosuccinate inhibits the reaction [sodium arsenite affects regulation of mitochondrial membrane potential], in Brain (PMID 23376091)
- Nifedipine inhibits the reaction [sodium arsenite affects regulation of mitochondrial membrane potential], in Brain, Neurons, Cells, Cultured (PMID 23376091)
- sodium arsenite affects regulation of mitochondrial membrane potential, in Brain (PMID 23376091)
- Succimer promotes the reaction [2,3-dimercaptosuccinic acid monocyclohexyl ester inhibits the reaction [sodium arsenite affects regulation of mitochondrial membrane potential]], in Brain (PMID 23376091)
- Succimer promotes the reaction [monoisoamyl-2,3-dimercaptosuccinate inhibits the reaction [sodium arsenite affects regulation of mitochondrial membrane potential]], in Brain (PMID 23376091)
- Verapamil inhibits the reaction [sodium arsenite affects regulation of mitochondrial membrane potential], in Brain, Neurons, Cells, Cultured (PMID 23376091)
